Reaction: CO2 + an aldehyde = a 2-oxocarboxylate
Not balanced or not checked.
Compounds:
- CO2 (MNXM13; chebi:16526), CO2, charge 0, SMILES O=C=O
- an aldehyde (MNXM277; chebi:17478), CHO*, charge 0, SMILES [*]C=O
- a 2-oxocarboxylate (MNXM730322; chebi:35179), C2O3*, charge -1, SMILES [*]C(=O)C(=O)[O-]

The same reaction in each source database:
- Rhea: a 2-oxocarboxylate + H(+) = an aldehyde + CO2

Names: pyruvate decarboxylase
EC numbers: 4.1.1.1 (pyruvate decarboxylase)
Source identifiers: Rhea 11628
MetaNetX MNXR165476
